Relations of Homo sapiens GAPDH in Comparative Toxicogenomics Database, through Pathway Commons
Pathway Commons computed the links between genes from records about chemicals. Many just mean that two genes share a chemical or a treatment in the cited papers.

GAPDH controls consumption of sodium arsenite [PMID 15788719].
GAPDH controls expression of BAX [PMID 29886133]; BCL2 [PMID 29886133]; TP53 [PMID 29886133].
GAPDH has its expression controlled by INS [PMID 28628672]; NAT10 [PMID 35877022].
GAPDH has its state changed by ABCB1 [PMID 23896426, 25728017]; ABCC1 [PMID 12018890, 12485947, 12504668, 15498506, 15561710, 15845416 and 4 more]; ABCG2 [PMID 20332504, 21827172]; AKR7A2 [PMID 21827172, 22001351]; ALAD [PMID 16341691, 19515364, 20510440, 23896426, 30025905, 30081045]; ALDH2 [PMID 23896426, 28212632]; AQP9 [PMID 15336539, 16968895, 19100828, 23563754, 25953102, 26598702]; ATOX1 [PMID 14534351, 15359738, 32278528]; ATP7A [PMID 11350187, 14534351, 14985339, 15359738, 15467011, 15923132 and 6 more]; ATP7B [PMID 14534351, 15359738, 16549536, 21827172, 24368744, 24522273 and 1 more]; BACH1 [PMID 23896426, 36096218]; BGN [PMID 21827172, 35234341]; BMI1 [PMID 21445297, 21827172]; CA1 [PMID 14534351, 23720494]; CLDN3 [PMID 14534351, 15359738, 23053666]; CLDN4 [PMID 14534351, 15359738, 23053666]; CSF3 [PMID 22940758, 26598702]; CXCL8 [PMID 21827172, 28238931]; CYP1A1 [PMID 21827172, 35395335]; CYP1A2 [PMID 21827172, 31102647]; CYP2A6 [PMID 11376561, 17169984, 18212800]; CYP2C19 [PMID 21827172, 22084934, 30500380, 31102647]; CYP2D6 [PMID 21827172, 31102647]; CYP2E1 [PMID 10573527, 21827172]; CYP3A4 [PMID 21827172, 22084934, 25451576, 27485346, 30500380, 31102647].
GAPDH has its state changed by CYP3A5 [PMID 21827172, 26302866]; DEK [PMID 21827172, 28558019]; EGF [PMID 1502195, 14534351]; EPO [PMID 21827172, 22013135]; FLOT1 [PMID 22669515, 25895662]; FLOT2 [PMID 22669515, 25895662]; GCLC [PMID 11673643, 12504668, 16599007, 17724089, 18556457, 21728338 and 2 more]; GCLM [PMID 12975258, 17724089, 21827172, 23896426, 25728017, 32715377]; GSK3B [PMID 21827172, 25246272]; GSS [PMID 18487201, 21827172]; GSTA1 [PMID 16890185, 21827172]; GSTM1 [PMID 21827172, 21925487, 25420021]; GSTT1 [PMID 23896426, 25728017]; HECTD4 [PMID 23896426, 28212632]; HMOX1 [PMID 15602829, 21827172]; HSPA1A [PMID 34523043]; HSPA1B [PMID 14534351, 16513158]; IFNA1 [PMID 14534351, 16005709, 16568373, 17169984]; IFNA13 [PMID 14534351, 16005709, 16568373, 17169984]; IFNG [PMID 14534351, 16568373, 17169984, 19306086]; IL1A [PMID 1502195, 9278552, 14534351]; IL1B [PMID 1502195, 10802230, 14534351, 21827172]; IL6 [PMID 14534351, 16513158, 20471814, 21333594]; INS [PMID 21827172, 26739624]; KEAP1 [PMID 21827172, 21972102].
GAPDH has its state changed by KLF4 [PMID 21827172, 21833590]; LEP [PMID 10965932, 14534351]; MCOLN1 [PMID 14534351, 20864526]; MIR182 [PMID 14534351, 22045813]; MIR183 [PMID 14534351, 22045813]; MIR96 [PMID 14534351, 22045813]; MPO [PMID 21827172, 22084934, 23009681, 26262998, 31288001]; MT2A [PMID 22005883, 23896426]; MTHFR [PMID 14534351, 15359738, 24583748]; MYC [PMID 12226097, 21827172]; MYL2 [PMID 23896426, 28212632]; NBDY [PMID 14534351, 23720494]; NFE2L2 [PMID 11287661, 19608619, 20124447, 21827172, 22546375, 24211276 and 3 more]; NGB [PMID 14534351, 19154338]; NNMT [PMID 21827172, 31909875]; NQO1 [PMID 19608619, 21034357, 21827172]; OGA; OTUB1 [PMID 21827172, 35234341]; PARK7 [PMID 18331584, 21827172]; PDGFRB [PMID 21827172, 29857117]; PON1 [PMID 20079818, 21827172]; PON3 [PMID 20079818, 21827172]; PPCDC [PMID 14534351, 23720494]; PSEN1 [PMID 14534351, 21239495]; PTMA [PMID 19442654, 21827172].
GAPDH has its state changed by RFK [PMID 21308351, 21827172]; SCO1 [PMID 14534351, 15359738, 21563821]; SCO2 [PMID 14534351, 15359738, 21563821, 23345593]; SELENBP1 [PMID 14534351, 15359738, 23720494]; SLC11A2 [PMID 14534351, 19306086, 23896426, 25483413]; SLC2A1 [PMID 17064664, 26598702]; SLC30A1 [PMID 14534351, 18615482]; SLC30A2 [PMID 14534351, 17065149, 17126599, 17349999, 19494234, 19496757]; SLC30A3 [PMID 14534351, 17349999]; SLC30A5 [PMID 14534351, 17234632]; SLC30A8 [PMID 14534351, 16984975]; SLC31A1 [PMID 14534351, 15359738, 25594011, 32278528]; SLC31A2 [PMID 14534351, 15359738, 24522273]; SLC39A1 [PMID 11301334, 12888280, 14525987, 14534351, 15322118, 17126599 and 1 more]; SLC39A2 [PMID 18385089, 21827172]; SLC39A4 [PMID 12801924, 14534351, 14709598, 15322118, 17126599, 17202136]; SLC39A6 [PMID 12839489, 14534351, 17126599, 18272141]; SLC39A8 [PMID 14534351, 18390834]; SLC4A7 [PMID 17687451, 23896426]; SLC7A11 [PMID 21827172, 35234341]; SLCO1B1 [PMID 16479312, 21827172]; SMIM1 [PMID 14534351, 15359738, 23720494]; SMOX [PMID 22084934, 23707493]; SNCA [PMID 21827172, 27026137, 27424009]; SOD2 [PMID 15130278, 21827172].
GAPDH has its state changed by STIM1 [PMID 23896426, 24953315]; TGFB1 [PMID 11260395, 14732287, 21827172, 34769192]; TNF [PMID 7532385, 9535218, 10802230, 14534351, 16513158, 19306086 and 3 more]; TNFSF10 [PMID 11750847, 17169984]; TP53 [PMID 12967322, 21827172]; TRPC1 [PMID 23896426, 24953315]; TRPM7 [PMID 14534351, 30770447]; TRPV5 [PMID 14534351, 23968883]; TRPV6 [PMID 14534351, 21146870]; TYR [PMID 20685355, 21827172]; VDR [PMID 19515364, 20692022, 23433214, 23896426]; XDH [PMID 23009681].
GAPDH is affected by 1,10-phenanthroline [PMID 19502547]; 1,2-naphthoquinone [PMID 21827172]; 2,3,7,8-tetrachlorodibenzodioxine [PMID 15667827, 15703262, 23152189, 24680724, 32109520]; 2,3-dimethoxynaphthalene-1,4-dione [PMID 37788135]; 3,3',5,5'-tetrabromobisphenol A [PMID 30098271]; 3-isobutyl-1-methyl-7H-xanthine [PMID 28628672]; 4,4'-sulfonyldiphenol [PMID 34186270]; 5-aza-2'-deoxycytidine [PMID 17908484, 19294695, 27915011]; 5-fluorouracil [PMID 17169984]; 7,12-dimethyltetraphene [PMID 19502547, 22485181]; 9-cis-retinoic acid [PMID 28886987]; ADP [PMID 15788719]; ATP [PMID 15788719]; Aroclor 1254 [PMID 17851650, 18178546, 18804290]; Arsenic Trioxide [PMID 26598702]; Bisphenol B [PMID 34186270]; Copper; Delta(9)-tetrahydrocannabinol [PMID 18163980]; FR900359 [PMID 37730182]; Glucose [PMID 7826318]; Macrosphelide A; N-methyl-4-phenylpyridinium [PMID 14724376, 24675778]; NADP [PMID 15788719]; Rosiglitazone [PMID 19556978]; Salinomycin [PMID 19682730].
GAPDH is affected by Selegiline [PMID 14724376]; Selenium [PMID 19244175]; Vitamin E [PMID 19244175]; Zinc deficiency; acetaldehyde [PMID 23009681]; acrolein; acrylamide; actinomycin D [PMID 16001973]; all-trans-retinoic acid [PMID 28886987, 30806631]; aloxistatin [PMID 34523043]; aristolochic acid A [PMID 33212167]; artenimol; benzo[a]pyrene [PMID 17292933]; bis(2-chloroethyl) sulfide [PMID 23827652]; bisphenol A [PMID 18214933, 25772901, 28628672, 30903817, 33024228, 33376534 and 4 more]; bisphenol F [PMID 28628672, 34186270]; buten-2-one; cadmium atom [PMID 33040242]; cadmium dichloride [PMID 24527689, 29653258, 37336463]; caffeine [PMID 35688186]; capsaicin [PMID 18991268]; cerium trichloride [PMID 28954213]; chloropicrin [PMID 26352163]; cisplatin [PMID 21924258, 29690507]; clozapine [PMID 34122009].
GAPDH is affected by cobalt dichloride [PMID 9486123, 10646848, 17553155, 25100165]; cobalt(2+) sulfate [PMID 19502547]; coumarin [PMID 35688186]; crocidolite asbestos [PMID 29553831]; cumene hydroperoxide [PMID 11295360]; cytarabine [PMID 19628630]; desferrioxamine B [PMID 19515424]; dexamethasone [PMID 28628672]; diallyl trisulfide [PMID 16344271]; dimethyl sulfoxide [PMID 12843640]; dioxygen [PMID 9486123, 10646848, 15967517, 19502547, 23880069, 29690507]; dipotassium bis[mu-tartrato(4-)]diantimonate(2-) trihydrate [PMID 28713220]; dopamine [PMID 24675778]; doxorubicin [PMID 29803840]; enzyme inhibitor [PMID 23301498]; fenbuconazole [PMID 15942997]; fentin chloride [PMID 30806631]; ferric ammonium citrate [PMID 19515424]; glutathione [PMID 21827172]; graphite [PMID 22157353]; hydrogen peroxide [PMID 11295360, 12419474, 19902159, 21751221]; indometacin [PMID 28628672]; ivermectin [PMID 32959892]; lead(0); mebendazole [PMID 37473966].
GAPDH is affected by mercaptopurine [PMID 19628630]; methylmercury compound [PMID 19150642]; nickel dichloride [PMID 9486123, 10646848, 12426141, 12839937, 23566959]; obeticholic acid [PMID 27939613]; okadaic acid [PMID 22788371]; ozone [PMID 23033980]; pepstatin A [PMID 34523043]; perfluorohexanesulfonic acid [PMID 23567314]; pesticide [PMID 28396702]; quercetin [PMID 19207037]; ribonucleotide; rotenone [PMID 19445904, 29886133]; serotonin [PMID 23009681]; silicon dioxide [PMID 25895662]; sodium arsenite [PMID 15899475, 28713220, 34032870]; sunitinib [PMID 31533062]; superoxide; syringic acid [PMID 34523043]; tert-butyl hydroperoxide [PMID 11295360]; tetraethylenepentamine [PMID 25100165]; tributylstannane [PMID 30806631]; trichostatin A [PMID 19294695]; triphenyltin analog [PMID 31634547]; vanillin [PMID 37336463].
GAPDH is in a complex with HIF1A.